An enzyme

## Reaction
- an aldehyde + H2O + flavodoxin = a carboxylate + reduced flavodoxin

## Reactions in KEGG
- Aldehyde + Oxidized flavodoxin + H2O <=> Carboxylate + Reduced flavodoxin (R13670)

## Substrates
- aldehyde; H2O; flavodoxin

## Products
- carboxylate; reduced flavodoxin

Name of this enzyme: aldehyde dehydrogenase (FAD-independent)
EC 1.2.8.2
Class: Oxidoreductases > Acting on the aldehyde or oxo group of donors > With a flavin or flavoprotein as acceptor
Systematic name: aldehyde:flavodoxin oxidoreductase (FAD-independent)
Also called: aldehyde oxidase; aldehyde oxidoreductase; Mop; AORDd

## Comment
- The enzyme, best characterized from the sulfate-reducing bacterium Megalodesulfovibrio gigas, belongs to the xanthine oxidase family of enzymes. However, it lacks the FAD-binding domain typically found in members of this family. Instead, it transfers electrons to flavodoxin, which fulfills the role of the missing domain. The enzyme contains a molybdenum-molybdopterin-cytosine dinucleotide (MCD) cofactor and two types of [2Fe-2S] clusters per monomer.

## Orthologs
- aldehyde dehydrogenase (FAD-independent) (mop, K07469)

## History
- EC 1.2.8.2 created 2004 as EC 1.2.99.7, transferred 2026 to EC 1.2.8.2

## References
- Romao MJ et al. Subunit composition, crystallization and preliminary crystallographic studies of the Desulfovibrio gigas aldehyde oxidoreductase containing molybdenum and [2Fe-2S] centers. Eur J Biochem 215:729-32 (1993) PMID:8354279
- Barata BA et al. Aldehyde oxidoreductase activity in Desulfovibrio gigas: in vitro reconstitution of an electron-transfer chain from aldehydes to the production of molecular hydrogen. Biochemistry 32:11559-68 (1993) PMID:8218223
- Romao MJ et al. Crystal structure of the xanthine oxidase-related aldehyde oxido-reductase from D. gigas. Science 270:1170-6 (1995) PMID:7502041
- Duarte RO et al. Biochemical/spectroscopic characterization and preliminary X-ray analysis of a new aldehyde oxidoreductase isolated from Desulfovibrio desulfuricans ATCC 27774. Biochem Biophys Res Commun 268:745-9 (2000) PMID:10679276
- Andrade SL et al. Aldehyde oxidoreductase activity in Desulfovibrio alaskensis NCIMB 13491 EPR assignment of the proximal [2Fe-2S] cluster to the Mo site. Eur J Biochem 267:2054-61 (2000) PMID:10727945
- Rebelo JM et al. Structure refinement of the aldehyde oxidoreductase from Desulfovibrio gigas (MOP) at 1.28 A. J Biol Inorg Chem 6:791-800 (2001) PMID:11713686
- Uchida H et al. Purification and characterization of an aldehyde oxidase from Pseudomonas sp. KY 4690. FEMS Microbiol Lett 229:31-6 (2003) PMID:14659539
- Krippahl L et al. Modelling the electron-transfer complex between aldehyde oxidoreductase and flavodoxin. Eur J Inorg Chem 2006:3835-3840 (2006)
